MNXR179436: RXN-3142

Reaction: 3 malonyl-CoA + (E)-4-coumaroyl-CoA + NADPH = isoliquiritigenin + 3 CO2 + NADP(+) + 4 CoA
Not balanced or not checked.
Compounds:
- malonyl-CoA (MNXM1106093; chebi:57384), C24H33N7O19P3S, charge -5, SMILES CC(C)(COP(=O)([O-])OP(=O)([O-])OC[C@H]1O[C@@H](N2C=NC3=C2N=CN=C3N)[C@H](O)[C@@H]1OP(=O)([O-])[O-])[C@@H](O)C(=O)NCCC(=O)NCCSC(=O)CC(=O)[O-]
- (E)-4-coumaroyl-CoA (MNXM1363816; chebi:85008), C30H38N7O18P3S, charge -4, SMILES CC(C)(COP(=O)([O-])OP(=O)([O-])OC[C@H]1O[C@@H](N2C=NC3=C2N=CN=C3N)[C@H](O)[C@@H]1OP(=O)([O-])[O-])[C@@H](O)C(=O)NCCC(=O)NCCSC(=O)/C=C/C1=CC=C(O)C=C1
- NADPH (MNXM738702; chebi:57783), C21H26N7O17P3, charge -4, SMILES NC(=O)C1=CN([C@@H]2O[C@H](COP(=O)([O-])OP(=O)([O-])OC[C@H]3O[C@@H](N4C=NC5=C4N=CN=C5N)[C@H](OP(=O)([O-])[O-])[C@@H]3O)[C@@H](O)[C@H]2O)C=CC1
- isoliquiritigenin (MNXM1106769; chebi:310312), C15H12O4, charge 0, SMILES O=C(/C=C/C1=CC=C(O)C=C1)C1=C(O)C=C(O)C=C1
- CO2 (MNXM13; chebi:16526), CO2, charge 0, SMILES O=C=O
- NADP(+) (MNXM5; chebi:58349), C21H25N7O17P3, charge -3, SMILES NC(=O)C1=CC=C[N+]([C@@H]2O[C@H](COP(=O)([O-])OP(=O)([O-])OC[C@H]3O[C@@H](N4C=NC5=C4N=CN=C5N)[C@H](OP(=O)([O-])[O-])[C@@H]3O)[C@@H](O)[C@H]2O)=C1
- CoA (MNXM727276; chebi:57287), C21H32N7O16P3S, charge -4, SMILES CC(C)(COP(=O)([O-])OP(=O)([O-])OC[C@H]1O[C@@H](N2C=NC3=C2N=CN=C3N)[C@H](O)[C@@H]1OP(=O)([O-])[O-])[C@@H](O)C(=O)NCCC(=O)NCCS

The same reaction in each source database:
- ModelSEED rxn30817 (RXN-3142; reac_727): NADPH + 3 Malonyl-CoA + 4-Coumaroyl-CoA = NADP + 4 CoA + 3 CO2 + Isoliquiritigenin
